Category: Membrane-bound isoform]: Cell membrane
Organism: Homo sapiens
Source: UniProt location, location

Members (4):
NRG1, NRG2, NRG3, NRG4